Xylan degradation in Penicillium digitatum (strain Pd1 / CECT 20795) (Green mold)

Class: Glycan degradation

Member: Ethylene-inducing xylanase, gene EIX, UniProt K9GHZ3, EC 3.2.1.8
  Endohydrolysis of (1->4)-beta-D-xylosidic linkages in xylans.
  Location: Secreted
  Evidence for the pathway: by sequence model
